Equation: uridine + phosphate = alpha-D-ribose 1-phosphate + uracil
Left side:
- uridine: CHEBI:16704; formula C9H12N2O6, charge 0; SMILES O=c1ccn([C@@H]2O[C@H](CO)[C@@H](O)[C@H]2O)c(=O)[nH]1
- phosphate [hydrogenphosphate]: CHEBI:43474; formula HO4P, charge -2; SMILES O=P([O-])([O-])O
Right side:
- alpha-D-ribose 1-phosphate [α-D-ribose 1-phosphate(2−)]: CHEBI:57720; formula C5H9O8P, charge -2; SMILES O=P([O-])([O-])O[C@H]1O[C@H](CO)[C@@H](O)[C@H]1O
- uracil: CHEBI:17568; formula C4H4N2O2, charge 0; SMILES O=c1cc[nH]c(=O)[nH]1
Reaction SMILES (left to right): O=C1C=CN([C@@H]2O[C@H](CO)[C@@H](O)[C@H]2O)C(=O)N1.O=P([O-])([O-])O>>O=P([O-])([O-])O[C@H]1O[C@H](CO)[C@@H](O)[C@H]1O.O=C1C=CNC(=O)N1
Status: approved, chemically balanced.

Enzymes curated in Swiss-Prot (215 proteins, 208 organisms):
- Bacillus subtilis (strain 168): pdp (P39142; experimental; PMID:8550462)
- Caenorhabditis elegans: upp-1 (Q23588; experimental; PMID:19645718)
- Escherichia coli (strain K12): ppnP (P0C037; experimental; PMID:27941785); udp (P12758; experimental; PMID:16751)
- Geobacillus stearothermophilus (Bacillus stearothermophilus): pdp (P77836; experimental; PMID:8782414)
- Homo sapiens (Human): UPP2 (O95045; physiological direction left-to-right; experimental; PMID:12849978, PMID:21855639); UPP1 (Q16831; physiological direction left-to-right; experimental; PMID:7488099)
- Mus musculus (Mouse): Upp1 (P52624; physiological direction left-to-right; experimental; PMID:12077348, PMID:15772079, PMID:7744869); Upp2 (Q8CGR7; physiological direction left-to-right; experimental; PMID:14715930)
- Schistosoma mansoni (Blood fluke): UPPA (G4VGI0; experimental; PMID:26898674)
- Acidovorax ebreus (strain TPSY) (Diaphorobacter sp. (strain TPSY)): ppnP (B9MBJ1; by sequence model)
- Acidovorax sp. (strain JS42): ppnP (A1W9F8; by sequence model)
- Acinetobacter baumannii (strain AB307-0294): ppnP (B7H1G4; by sequence model)
- Acinetobacter baumannii (strain ACICU): ppnP (B2I2L6; by sequence model)
- Acinetobacter baumannii (strain ATCC 17978 / DSM 105126 / CIP 53.77 / LMG 1025 / NCDC KC755 / 5377): ppnP (A3M1J3; by sequence model)
- Acinetobacter baumannii (strain AYE): ppnP (B0VE72; by sequence model)
- Acinetobacter baumannii (strain SDF): ppnP (B0VLV6; by sequence model)
- Acinetobacter baylyi (strain ATCC 33305 / BD413 / ADP1): ppnP (Q6FF51; by sequence model)
- Aeromonas hydrophila subsp. hydrophila (strain ATCC 7966 / DSM 30187 / BCRC 13018 / CCUG 14551 / JCM 1027 / KCTC 2358 / NCIMB 9240 / NCTC 8049): ppnP (A0KK62; by sequence model)
- Aeromonas salmonicida (strain A449): ppnP (A4SMV5; by sequence model)
- Albidiferax ferrireducens (strain ATCC BAA-621 / DSM 15236 / T118) (Rhodoferax ferrireducens): ppnP (Q21UZ9; by sequence model)
- Alcanivorax borkumensis (strain ATCC 700651 / DSM 11573 / NCIMB 13689 / SK2): ppnP (Q0VL74; by sequence model)
- Aliivibrio fischeri (strain ATCC 700601 / ES114) (Vibrio fischeri): ppnP (Q5E022; by sequence model)
- Aliivibrio fischeri (strain MJ11) (Vibrio fischeri): ppnP (B5ETU8; by sequence model)
- Aliivibrio salmonicida (strain LFI1238) (Vibrio salmonicida (strain LFI1238)): ppnP (B6ERS6; by sequence model)
- Anaeromyxobacter sp. (strain Fw109-5): ppnP (A7HG34; by sequence model)
- Aromatoleum aromaticum (strain DSM 19018 / LMG 30748 / EbN1) (Azoarcus sp. (strain EbN1)): ppnP (Q5P0Z5; by sequence model)
- Azoarcus olearius: ppnP (A1K7J6; by sequence model)
- Azotobacter vinelandii (strain DJ / ATCC BAA-1303): ppnP (C1DM65; by sequence model)
- Burkholderia ambifaria (strain ATCC BAA-244 / DSM 16087 / CCUG 44356 / LMG 19182 / AMMD) (Burkholderia cepacia (strain AMMD)): ppnP (Q0B8K0; by sequence model)
- Burkholderia ambifaria (strain MC40-6): ppnP (B1YX25; by sequence model)
- Burkholderia cenocepacia (strain ATCC BAA-245 / DSM 16553 / LMG 16656 / NCTC 13227 / J2315 / CF5610) (Burkholderia cepacia (strain J2315)): ppnP (B4ELA5; by sequence model)
- Burkholderia cenocepacia (strain HI2424): ppnP (A0B0V3; by sequence model)
- Burkholderia lata (strain ATCC 17760 / DSM 23089 / LMG 22485 / NCIMB 9086 / R18194 / 383): ppnP (Q397E7; by sequence model)
- Burkholderia multivorans (strain ATCC 17616 / 249): ppnP (A9AR64; by sequence model)
- Burkholderia orbicola (strain AU 1054): ppnP (Q1BNU0; by sequence model)
- Burkholderia orbicola (strain MC0-3): ppnP (B1K3J6; by sequence model)
- Burkholderia vietnamiensis (strain G4 / LMG 22486) (Burkholderia cepacia (strain R1808)): ppnP (A4JP25; by sequence model)
- Cellvibrio japonicus (strain Ueda107) (Pseudomonas fluorescens subsp. cellulosa): ppnP (B3PHG9; by sequence model)
- Chlorobium chlorochromatii (strain CaD3): ppnP (Q3ATW8; by sequence model)
- Citrifermentans bemidjiense (strain ATCC BAA-1014 / DSM 16622 / JCM 12645 / Bem) (Geobacter bemidjiensis): ppnP (B5E8R2; by sequence model)
- Citrobacter koseri (strain ATCC BAA-895 / CDC 4225-83 / SGSC4696): ppnP (A8AK73; by sequence model)
- Clostridioides difficile (strain 630) (Peptoclostridium difficile): ppnP (Q186L5; by sequence model)
- Clostridium beijerinckii (strain ATCC 51743 / NCIMB 8052) (Clostridium acetobutylicum): ppnP (A6LUD4; by sequence model)
- Colwellia psychrerythraea (strain 34H / ATCC BAA-681) (Vibrio psychroerythus): ppnP (Q47UP5; by sequence model)
- Cronobacter sakazakii (strain ATCC BAA-894) (Enterobacter sakazakii): ppnP (A7MLW9; by sequence model)
- Cupriavidus metallidurans (strain ATCC 43123 / DSM 2839 / NBRC 102507 / CH34) (Ralstonia metallidurans): ppnP (Q1LJA2; by sequence model)
- Cupriavidus necator (strain ATCC 17699 / DSM 428 / KCTC 22496 / NCIMB 10442 / H16 / Stanier 337) (Ralstonia eutropha): ppnP (Q0K784; by sequence model)
- Cupriavidus pinatubonensis (strain JMP 134 / LMG 1197) (Cupriavidus necator (strain JMP 134)): ppnP (Q46XL0; by sequence model)
- Cupriavidus taiwanensis (strain DSM 17343 / BCRC 17206 / CCUG 44338 / CIP 107171 / LMG 19424 / R1) (Ralstonia taiwanensis (strain LMG 19424)): ppnP (B3R6D5; by sequence model)
- Dechloromonas aromatica (strain RCB): ppnP (Q47BM2; by sequence model)
- Delftia acidovorans (strain DSM 14801 / SPH-1): ppnP (A9BM59; by sequence model)
- Ectopseudomonas mendocina (strain ymp) (Pseudomonas mendocina): ppnP (A4XVA3; by sequence model)
- Edwardsiella ictaluri (strain 93-146): ppnP (C5BHN8; by sequence model)
- Enterobacter sp. (strain 638): ppnP (A4W766; by sequence model)
- Erwinia tasmaniensis (strain DSM 17950 / CFBP 7177 / CIP 109463 / NCPPB 4357 / Et1/99): ppnP (B2VIS3; by sequence model)
- Escherichia coli (strain 55989 / EAEC): ppnP (B7L546; by sequence model)
- Escherichia coli (strain ATCC 8739 / DSM 1576 / NBRC 3972 / NCIMB 8545 / WDCM 00012 / Crooks): ppnP (B1J057; by sequence model)
- Escherichia coli (strain K12 / DH10B): ppnP (B1XEY0; by sequence model)
- Escherichia coli (strain K12 / MC4100 / BW2952): ppnP (C4ZTF0; by sequence model)
- Escherichia coli (strain SE11): ppnP (B6HZJ1; by sequence model)
- Escherichia coli (strain SMS-3-5 / SECEC): ppnP (B1LIS5; by sequence model)
- Escherichia coli (strain UTI89 / UPEC): ppnP (Q1RFF2; by sequence model)
- Escherichia coli O127:H6 (strain E2348/69 / EPEC): ppnP (B7UJL5; by sequence model)
- Escherichia coli O139:H28 (strain E24377A / ETEC): ppnP (A7ZIE0; by sequence model)
- Escherichia coli O157:H7: ppnP (P0C039; by sequence model)
- Escherichia coli O157:H7 (strain EC4115 / EHEC): ppnP (B5Z2U3; by sequence model)
- Escherichia coli O17:K52:H18 (strain UMN026 / ExPEC): ppnP (B7N8U3; by sequence model)
- Escherichia coli O1:K1 / APEC: ppnP (A1A863; by sequence model)
- Escherichia coli O45:K1 (strain S88 / ExPEC): ppnP (B7MD50; by sequence model)
- Escherichia coli O6:H1 (strain CFT073 / ATCC 700928 / UPEC): ppnP (P0C038; by sequence model)
- Escherichia coli O6:K15:H31 (strain 536 / UPEC): ppnP (Q0TKP9; by sequence model)
- Escherichia coli O7:K1 (strain IAI39 / ExPEC): ppnP (B7NJB1; by sequence model)
- Escherichia coli O8 (strain IAI1): ppnP (B7M3N0; by sequence model)
- Escherichia coli O81 (strain ED1a): ppnP (B7MPF2; by sequence model)
- Escherichia fergusonii (strain ATCC 35469 / DSM 13698 / CCUG 18766 / IAM 14443 / JCM 21226 / LMG 7866 / NBRC 102419 / NCTC 12128 / CDC 0568-73): ppnP (B7LMJ4; by sequence model)
- Geobacter metallireducens (strain ATCC 53774 / DSM 7210 / GS-15): ppnP (Q39UR5; by sequence model)
- Geobacter sp. (strain M21): ppnP (C6E375; by sequence model)
- Geobacter sulfurreducens (strain ATCC 51573 / DSM 12127 / PCA): ppnP (Q74DI8; by sequence model)
- Geotalea daltonii (strain DSM 22248 / JCM 15807 / FRC-32) (Geobacter daltonii): ppnP (B9M2Y9; by sequence model)
- Geotalea uraniireducens (strain Rf4) (Geobacter uraniireducens): ppnP (A5G3P2; by sequence model)
- Haemophilus influenzae (strain ATCC 51907 / DSM 11121 / KW20 / Rd): udp (P43770; by similarity)
- Hahella chejuensis (strain KCTC 2396): ppnP (Q2SC73; by sequence model)
- Herminiimonas arsenicoxydans: ppnP (A4G3H0; by sequence model)
- Hydrogenovibrio crunogenus (strain DSM 25203 / XCL-2) (Thiomicrospira crunogena): ppnP (Q31FE7; by sequence model)
- Janthinobacterium sp. (strain Marseille) (Minibacterium massiliensis): ppnP (A6SW89; by sequence model)
- Klebsiella aerogenes (Enterobacter aerogenes): udp (O08444; by similarity)
- Klebsiella pneumoniae: udp (P52671; by similarity)
- Klebsiella pneumoniae subsp. pneumoniae (strain ATCC 700721 / MGH 78578): ppnP (A6T5B6; by sequence model)
- Klebsiella variicola (strain 342) (Klebsiella pneumoniae): ppnP (B5Y110; by sequence model)
- Lacticaseibacillus rhamnosus (Lactobacillus rhamnosus): udp (P19662)
- Laribacter hongkongensis (strain HLHK9): ppnP (C1D7Z6; by sequence model)
- Leptospira borgpetersenii serovar Hardjo-bovis (strain JB197): ppnP (Q04PM6; by sequence model)
- Leptospira borgpetersenii serovar Hardjo-bovis (strain L550): ppnP (Q055P9; by sequence model)
- Leptospira interrogans serogroup Icterohaemorrhagiae serovar Lai (strain 56601): ppnP (Q8F7H3; by sequence model)
- Leptospira interrogans serogroup Icterohaemorrhagiae serovar copenhageni (strain Fiocruz L1-130): ppnP (Q72NZ6; by sequence model)
- Leptothrix cholodnii (strain ATCC 51168 / LMG 8142 / SP-6) (Leptothrix discophora (strain SP-6)): ppnP (B1Y2G9; by sequence model)
- Magnetococcus marinus (strain ATCC BAA-1437 / JCM 17883 / MC-1): ppnP (A0LAN9; by sequence model)
- Marinobacter nauticus (strain ATCC 700491 / DSM 11845 / VT8) (Marinobacter aquaeolei): ppnP (A1U4L8; by sequence model)
- Methylobacillus flagellatus (strain ATCC 51484 / DSM 6875 / VKM B-1610 / KT): ppnP (Q1H0L2; by sequence model)
- Methylococcus capsulatus (strain ATCC 33009 / NCIMB 11132 / Bath): ppnP (Q609M6; by sequence model)
- Nocardia farcinica (strain IFM 10152): ppnP (Q5YZH4; by sequence model)
- Paraburkholderia phytofirmans (strain DSM 17436 / LMG 22146 / PsJN) (Burkholderia phytofirmans): ppnP (B2T9B1; by sequence model)
- Paraburkholderia xenovorans (strain LB400): ppnP (Q13FB9; by sequence model)
- Paracidovorax citrulli (strain AAC00-1) (Acidovorax citrulli): ppnP (A1TNA3; by sequence model)
- Pectobacterium atrosepticum (strain SCRI 1043 / ATCC BAA-672) (Erwinia carotovora subsp. atroseptica): ppnP (Q6D871; by sequence model)
- Pectobacterium carotovorum subsp. carotovorum (strain PC1): ppnP (C6DB05; by sequence model)
- Pelobacter propionicus (strain DSM 2379 / NBRC 103807 / OttBd1): ppnP (A1AUE4; by sequence model)
- Photobacterium profundum (strain SS9): ppnP (Q6LLX8; by sequence model)
- Polaromonas naphthalenivorans (strain CJ2): ppnP (A1VL72; by sequence model)
- Polaromonas sp. (strain JS666 / ATCC BAA-500): ppnP (Q12D54; by sequence model)
- Pseudoalteromonas atlantica (strain T6c / ATCC BAA-1087): ppnP (Q15VL9; by sequence model)
- Pseudoalteromonas translucida (strain TAC 125): ppnP (Q3IDP9; by sequence model)
- Pseudomonas aeruginosa (strain ATCC 15692 / DSM 22644 / CIP 104116 / JCM 14847 / LMG 12228 / 1C / PRS 101 / PAO1): ppnP (Q9I3E3; by sequence model)
- Pseudomonas aeruginosa (strain LESB58): ppnP (B7UVE8; by sequence model)
- Pseudomonas aeruginosa (strain UCBPP-PA14): ppnP (Q02K58; by sequence model)
- Pseudomonas entomophila (strain DSM 28517 / CCUG 61470 / CECT 7985 / L48): ppnP (Q1ICG2; by sequence model)
- Pseudomonas fluorescens (strain ATCC BAA-477 / NRRL B-23932 / Pf-5): ppnP (Q4K8Z0; by sequence model)
- Pseudomonas fluorescens (strain Pf0-1): ppnP (Q3K965; by sequence model)
- Pseudomonas fluorescens (strain SBW25): ppnP (C3K0G3; by sequence model)
- Pseudomonas paraeruginosa (strain DSM 24068 / PA7) (Pseudomonas aeruginosa (strain PA7)): ppnP (A6V7S3; by sequence model)
- Pseudomonas putida (strain ATCC 47054 / DSM 6125 / CFBP 8728 / NCIMB 11950 / KT2440): ppnP (Q88F51; by sequence model)
- Pseudomonas putida (strain ATCC 700007 / DSM 6899 / JCM 31910 / BCRC 17059 / LMG 24140 / F1): ppnP (A5W0W6; by sequence model)
- Pseudomonas putida (strain GB-1): ppnP (B0KPU9; by sequence model)
- Pseudomonas putida (strain W619): ppnP (B1JBX3; by sequence model)
- Pseudomonas savastanoi pv. phaseolicola (strain 1448A / Race 6) (Pseudomonas syringae pv. phaseolicola (strain 1448A / Race 6)): ppnP (Q48KQ0; by sequence model)
- Pseudomonas syringae pv. syringae (strain B728a): ppnP (Q4ZVE4; by sequence model)
- Pseudomonas syringae pv. tomato (strain ATCC BAA-871 / DC3000): ppnP (Q884R6; by sequence model)
- Psychrobacter arcticus (strain DSM 17307 / VKM B-2377 / 273-4): ppnP2 (Q4FTI5; by sequence model); ppnP1 (Q4FVM5; by sequence model)
- Psychrobacter cryohalolentis (strain ATCC BAA-1226 / DSM 17306 / VKM B-2378 / K5): ppnP2 (Q1QCI5; by sequence model); ppnP1 (Q1QEQ5; by sequence model)
- Psychromonas ingrahamii (strain DSM 17664 / CCUG 51855 / 37): ppnP (A1SZG8; by sequence model)
- Ralstonia nicotianae (strain ATCC BAA-1114 / GMI1000) (Ralstonia solanacearum): ppnP (Q8XWC2; by sequence model)
- Ralstonia pickettii (strain 12J): ppnP (B2UBA2; by sequence model)
- Rhodopirellula baltica (strain DSM 10527 / NCIMB 13988 / SH1): ppnP (Q7USA1; by sequence model)
- Saccharophagus degradans (strain 2-40 / ATCC 43961 / DSM 17024): ppnP (Q21KC3; by sequence model)
- Salmonella agona (strain SL483): ppnP (B5EWS3; by sequence model)
- Salmonella arizonae (strain ATCC BAA-731 / CDC346-86 / RSK2980): ppnP (A9MMR9; by sequence model)
- Salmonella choleraesuis (strain SC-B67): ppnP (Q57SH3; by sequence model)
- Salmonella dublin (strain CT_02021853): ppnP (B5FKP6; by sequence model)
- Salmonella enteritidis PT4 (strain P125109): ppnP (B5QTE0; by sequence model)
- Salmonella gallinarum (strain 287/91 / NCTC 13346): ppnP (B5R5Y2; by sequence model)
- Salmonella heidelberg (strain SL476): ppnP (B4T8N0; by sequence model)
- Salmonella newport (strain SL254): ppnP (B4SW31; by sequence model)
- Salmonella paratyphi A (strain AKU_12601): ppnP (B5BDE2; by sequence model)
- Salmonella paratyphi A (strain ATCC 9150 / SARB42): ppnP (Q5PFU0; by sequence model)
- Salmonella paratyphi B (strain ATCC BAA-1250 / SPB7): ppnP (A9MX47; by sequence model)
- Salmonella paratyphi C (strain RKS4594): ppnP (C0Q7R4; by sequence model)
- Salmonella schwarzengrund (strain CVM19633): ppnP (B4TZG4; by sequence model)
- Salmonella typhi: udp (P0A1F7; by similarity); ppnP (Q8Z8Y9; by sequence model)
- Salmonella typhimurium (strain LT2 / SGSC1412 / ATCC 700720): udp (P0A1F6; by similarity); ppnP (Q8ZRE7; by sequence model)
- Serratia proteamaculans (strain 568): ppnP (A8GAJ0; by sequence model)
- Shewanella amazonensis (strain ATCC BAA-1098 / SB2B): ppnP (A1SB70; by sequence model)
- Shewanella baltica (strain OS155 / ATCC BAA-1091): ppnP (A3CZ93; by sequence model)
- Shewanella baltica (strain OS185): ppnP (A6WHZ7; by sequence model)
- Shewanella baltica (strain OS195): ppnP (A9KX59; by sequence model)
- Shewanella baltica (strain OS223): ppnP (B8E465; by sequence model)
- Shewanella denitrificans (strain OS217 / ATCC BAA-1090 / DSM 15013): ppnP (Q12P69; by sequence model)
- Shewanella frigidimarina (strain NCIMB 400): ppnP (Q088X9; by sequence model)
- Shewanella halifaxensis (strain HAW-EB4): ppnP (B0TV29; by sequence model)
- Shewanella oneidensis (strain ATCC 700550 / JCM 31522 / CIP 106686 / LMG 19005 / NCIMB 14063 / MR-1): ppnP (Q8E927; by sequence model)
- Shewanella pealeana (strain ATCC 700345 / ANG-SQ1): ppnP (A8H8U2; by sequence model)
- Shewanella putrefaciens (strain CN-32 / ATCC BAA-453): ppnP (A4Y2C8; by sequence model)
- Shewanella sp. (strain ANA-3): ppnP (A0KRT7; by sequence model)
- Shewanella sp. (strain MR-4): ppnP (Q0HNM4; by sequence model)
- Shewanella sp. (strain MR-7): ppnP (Q0HQ66; by sequence model)
- Shewanella sp. (strain W3-18-1): ppnP (A1REI6; by sequence model)
- Shigella boydii serotype 18 (strain CDC 3083-94 / BS512): ppnP (B2U3Z3; by sequence model)
- Shigella boydii serotype 4 (strain Sb227): ppnP (Q325K7; by sequence model)
- Shigella dysenteriae serotype 1 (strain Sd197): ppnP (Q32JE0; by sequence model)
- Shigella flexneri: ppnP (P0C040; by sequence model)
- Shigella flexneri serotype 5b (strain 8401): ppnP (Q0T7J7; by sequence model)
- Shigella sonnei (strain Ss046): ppnP (Q3Z519; by sequence model)
- Sorangium cellulosum (strain So ce56) (Polyangium cellulosum (strain So ce56)): ppnP (A9FFI1; by sequence model)
- Staphylococcus aureus (strain COL): pdp (Q5HE64; by similarity)
- Staphylococcus aureus (strain MRSA252): pdp (Q6GET9; by similarity)
- Staphylococcus aureus (strain MSSA476): pdp (Q6G7H4; by similarity)
- Staphylococcus aureus (strain MW2): pdp (Q8NVF6; by similarity)
- Staphylococcus aureus (strain Mu50 / ATCC 700699): pdp (Q99SC3; by similarity)
- Staphylococcus aureus (strain N315): pdp (Q7A4D0; by similarity)
- Staphylococcus aureus (strain NCTC 8325 / PS 47): pdp (Q2FWC1; by similarity)
- Staphylococcus aureus (strain USA300): pdp (Q2FEZ3; by similarity)
- Staphylococcus aureus (strain bovine RF122 / ET3-1): pdp (Q2YUL7; by similarity)
- Staphylococcus epidermidis (strain ATCC 12228 / FDA PCI 1200): pdp (Q8CNH8; by similarity)
- Staphylococcus epidermidis (strain ATCC 35984 / DSM 28319 / BCRC 17069 / CCUG 31568 / BM 3577 / RP62A): pdp (Q5HM85; by similarity)
- Staphylococcus haemolyticus (strain JCSC1435): pdp (Q4L818; by similarity)
- Sulfurimonas denitrificans (strain ATCC 33889 / DSM 1251) (Thiomicrospira denitrificans (strain ATCC 33889 / DSM 1251)): ppnP (Q30NQ5; by sequence model)
- Sulfurovum sp. (strain NBC37-1): ppnP (A6QCX3; by sequence model)
- Syntrophotalea carbinolica (strain DSM 2380 / NBRC 103641 / GraBd1) (Pelobacter carbinolicus): ppnP (Q3A4X0; by sequence model)
- Teredinibacter turnerae (strain ATCC 39867 / T7901): ppnP (C5BHX0; by sequence model)
- Thermococcus kodakarensis (strain ATCC BAA-918 / JCM 12380 / KOD1) (Pyrococcus kodakaraensis (strain KOD1)): udp (Q5JJC1; curator inference; PMID:25822915)
- Thiobacillus denitrificans (strain ATCC 25259 / T1): ppnP (Q3SHT2; by sequence model)
- Tolumonas auensis (strain DSM 9187 / NBRC 110442 / TA 4): ppnP (C4L823; by sequence model)
- Treponema pallidum (strain DSM 117211 / Nichols): udp (O83990; by similarity)
- Trichlorobacter lovleyi (strain ATCC BAA-1151 / DSM 17278 / SZ) (Geobacter lovleyi): ppnP (B3E2L0; by sequence model)
- Vibrio atlanticus (strain LGP32) (Vibrio splendidus (strain Mel32)): ppnP (B7VTF8; by sequence model)
- Vibrio campbellii (strain ATCC BAA-1116): ppnP (A7N609; by sequence model)
- Vibrio cholerae serotype O1 (strain ATCC 39315 / El Tor Inaba N16961): ppnP (Q9KKY0; by sequence model)
- Vibrio parahaemolyticus serotype O3:K6 (strain RIMD 2210633): ppnP (Q87K41; by sequence model)
- Vibrio vulnificus (strain CMCP6): ppnP (Q8D4S0; by sequence model)
- Vibrio vulnificus (strain YJ016): ppnP (Q7MGC2; by sequence model)
- Wolinella succinogenes (strain ATCC 29543 / DSM 1740 / CCUG 13145 / JCM 31913 / LMG 7466 / NCTC 11488 / FDC 602W) (Vibrio succinogenes): ppnP (Q7MSS9; by sequence model)
- Yersinia enterocolitica serotype O:8 / biotype 1B (strain NCTC 13174 / 8081): ppnP (A1JNV1; by sequence model)
- Yersinia pestis: ppnP (Q8ZC17; by sequence model)
- Yersinia pestis (strain Pestoides F): ppnP (A4TPJ3; by sequence model)
- Yersinia pestis bv. Antiqua (strain Angola): ppnP (A9R2W2; by sequence model)
- Yersinia pestis bv. Antiqua (strain Antiqua): ppnP (Q1C4F4; by sequence model)
- Yersinia pestis bv. Antiqua (strain Nepal516): ppnP (Q1CLB9; by sequence model)
- Yersinia pseudotuberculosis serotype I (strain IP32953): ppnP (Q66DY1; by sequence model)
- Yersinia pseudotuberculosis serotype IB (strain PB1/+): ppnP (B2K6R0; by sequence model)
- Yersinia pseudotuberculosis serotype O:1b (strain IP 31758): ppnP (A7FLH4; by sequence model)
- Yersinia pseudotuberculosis serotype O:3 (strain YPIII): ppnP (B1JIG6; by sequence model)

Literature: PMID:15003451, PMID:27941785, PMID:12499542

Enzyme classification: EC 2.4.2.2, pyrimidine-nucleoside phosphorylase; EC 2.4.2.3, uridine phosphorylase
Gene Ontology function: GO:0004850 uridine phosphorylase activity
Cross-references: Reactome R-HSA-74376.6; Reactome R-HSA-74372.5; KEGG R01876; EcoCyc URPHOS-RXN; MetaCyc URPHOS-RXN
Rhea entry RHEA:24388.
